autophagy enabled by rptor Drer
GO-CAM causal activity model. Organism: Danio rerio.

Activities:
1. activity of rptor [PMID 38512806]
   is causally upstream of or within autophagy [PMID 38512806]

Gene products: rptor